PPP5C
Type: protein
Organism: Homo sapiens
Identifier: P53041
Protein name: Serine/threonine-protein phosphatase 5

Curated causal relations that act on it:
1. GNA12 (Guanine nucleotide-binding protein subunit alpha-12) up-regulates the activity of PPP5C by binding.
  Evidence (PMID 12176367; Chlorocebus aethiops aethiops, COS-7 cell): In this study, we show that active forms of Gna12 and Gna13 specifically interact with PP5 through its TPR domain and activate its phosphatase activity about 2.5-fold.
2. GNA13 (Guanine nucleotide-binding protein subunit alpha-13) up-regulates the activity of PPP5C by binding.
  Evidence (PMID 12176367; Chlorocebus aethiops aethiops, COS-7 cell): In this study, we show that active forms of G12 and G13 specifically interact with PP5 through its TPR domain and activate its phosphatase activity about 2.5-fold. Active forms of G12 and G13 also enhance the arachidonic acid-stimulated PP5 phosphatase activity about 2.5-fold.
3. HSP90AA1 (Heat shock protein HSP 90-alpha) up-regulates PPP5C by binding.
  Evidence (PMID 15577939; Homo sapiens): Hsp90 causes substantial activation of ppp5 by competing for tpr_phosphatase domain contacts and allowing access to the catalytic site.
4. PPP2R3C (Serine/threonine-protein phosphatase 2A regulatory subunit B'' subunit gamma) up-regulates the activity of PPP5C by binding.
  Evidence (PMID 24333728; Homo sapiens, HEK-293 cell): Protein phosphatase complex PP5/PPP2R3C dephosphorylates P-glycoprotein/ABCB1 and down-regulates the expression and function
5. CSNK1D (Casein kinase I isoform delta) up-regulates the activity of PPP5C by phosphorylation at Thr362 (LFSEDGVtLDDIRKI).
  Evidence (PMID 29141220; Homo sapiens, HEK-293 cell): Here, we show an "on/off switch" mechanism for PP5 regulation. The casein kinase 1δ (CK1δ) phosphorylates T362 in the catalytic domain of PP5, which activates and enhances phosphatase activity independent of Hsp90.